RHEA:65704: CDP-abequose:alpha-D-Man-(1->4)-alpha-L-Rha-(1->3)-alpha-D-Gal-PP-Und alpha-1,3-abequosyltransferase

Enzyme classification: EC 2.4.1.60, CDP-abequose:alpha-D-Man-(1->4)-alpha-L-Rha-(1->3)-alpha-D-Gal-PP-Und alpha-1,3-abequosyltransferase
Equation: CDP-3,6-dideoxy-alpha-D-mannose + alpha-D-Man-(1->4)-alpha-L-Rha-(1->3)-alpha-D-Gal-di-trans,octa-cis-undecaprenyl diphosphate = alpha-D-Tyv-(1->3)-alpha-D-Man-(1->4)-alpha-L-Rha-(1->3)-alpha-D-Gal-di-trans,octa-cis-undecaprenyl diphosphate + CDP + H(+)
Left side:
- CDP-3,6-dideoxy-alpha-D-mannose [CDP-3,6-dideoxy-α-D-mannose(2−)]: CHEBI:88041; formula C15H23N3O14P2, charge -2; SMILES C[C@H]1O[C@H](OP(=O)([O-])OP(=O)([O-])OC[C@H]2O[C@@H](n3ccc(N)nc3=O)[C@H](O)[C@@H]2O)[C@@H](O)C[C@@H]1O
- alpha-D-Man-(1->4)-alpha-L-Rha-(1->3)-alpha-D-Gal-di-trans,octa-cis-undecaprenyl diphosphate [α-D-mannopyranosyl-(1→4)-α-L-rhamnopyranosyl-(1→3)-α-D-galactopyranosyl-diphospho-ditrans,octacis-undecaprenol(2−)]: CHEBI:157670; formula C73H120O21P2, charge -2; SMILES CC(C)=CCC/C(C)=C/CC/C(C)=C/CC/C(C)=C\CC/C(C)=C\CC/C(C)=C\CC/C(C)=C\CC/C(C)=C\CC/C(C)=C\CC/C(C)=C\CC/C(C)=C\COP(=O)([O-])OP(=O)([O-])O[C@H]1O[C@H](CO)[C@H](O)[C@H](O[C@@H]2O[C@@H](C)[C@H](O[C@H]3O[C@H](CO)[C@@H](O)[C@H](O)[C@@H]3O)[C@@H](O)[C@H]2O)[C@H]1O
Right side:
- alpha-D-Tyv-(1->3)-alpha-D-Man-(1->4)-alpha-L-Rha-(1->3)-alpha-D-Gal-di-trans,octa-cis-undecaprenyl diphosphate [α-D-tyvelose-(1→3)-α-D-mannopyranosyl-(1→4)-α-L-rhamnopyranosyl-(1→3)-α-D-galactopyranosyl-diphospho-ditrans,octacis-undecaprenol(2−)]: CHEBI:157674; formula C79H130O24P2, charge -2; SMILES CC(C)=CCC/C(C)=C/CC/C(C)=C/CC/C(C)=C\CC/C(C)=C\CC/C(C)=C\CC/C(C)=C\CC/C(C)=C\CC/C(C)=C\CC/C(C)=C\CC/C(C)=C\COP(=O)([O-])OP(=O)([O-])O[C@H]1O[C@H](CO)[C@H](O)[C@H](O[C@@H]2O[C@@H](C)[C@H](O[C@H]3O[C@H](CO)[C@@H](O)[C@H](O[C@H]4O[C@H](C)[C@@H](O)C[C@@H]4O)[C@@H]3O)[C@@H](O)[C@H]2O)[C@H]1O
- CDP [CDP(3−)]: CHEBI:58069; formula C9H12N3O11P2, charge -3; SMILES Nc1ccn([C@@H]2O[C@H](COP(=O)([O-])OP(=O)([O-])[O-])[C@@H](O)[C@H]2O)c(=O)n1
- H(+) [hydron]: CHEBI:15378; formula H, charge 1; SMILES [H+]
Reaction SMILES (left to right): C[C@H]1O[C@H](OP(=O)([O-])OP(=O)([O-])OC[C@H]2O[C@@H](N3C=CC(N)=NC3=O)[C@H](O)[C@@H]2O)[C@@H](O)C[C@@H]1O.CC(C)=CCC/C(C)=C/CC/C(C)=C/CC/C(C)=C\CC/C(C)=C\CC/C(C)=C\CC/C(C)=C\CC/C(C)=C\CC/C(C)=C\CC/C(C)=C\CC/C(C)=C\COP(=O)([O-])OP(=O)([O-])O[C@H]1O[C@H](CO)[C@H](O)[C@H](O[C@@H]2O[C@@H](C)[C@H](O[C@H]3O[C@H](CO)[C@@H](O)[C@H](O)[C@@H]3O)[C@@H](O)[C@H]2O)[C@H]1O>>CC(C)=CCC/C(C)=C/CC/C(C)=C/CC/C(C)=C\CC/C(C)=C\CC/C(C)=C\CC/C(C)=C\CC/C(C)=C\CC/C(C)=C\CC/C(C)=C\CC/C(C)=C\COP(=O)([O-])OP(=O)([O-])O[C@H]1O[C@H](CO)[C@H](O)[C@H](O[C@@H]2O[C@@H](C)[C@H](O[C@H]3O[C@H](CO)[C@@H](O)[C@H](O[C@H]4O[C@H](C)[C@@H](O)C[C@@H]4O)[C@@H]3O)[C@@H](O)[C@H]2O)[C@H]1O.NC1=NC(=O)N([C@@H]2O[C@H](COP(=O)([O-])OP(=O)([O-])[O-])[C@@H](O)[C@H]2O)C=C1.[H+]
Status: approved, chemically balanced.
Cross-references: MetaCyc RXN-21851

Literature: PMID:7541787, PMID:4297268
